# Uncharacterized amino-acid ABC transporter ATP-binding protein yecC (yecC, PA5152)

Organism: Pseudomonas aeruginosa PAO1
Location: Cell inner membrane; Peripheral membrane protein (Potential)
General function: Involved in nucleotide binding
Specific function: Probably part of a binding-protein-dependent transport system yecCS for an amino acid. Probably responsible for energy coupling to the transport system

## Metabolites
Adenosine triphosphate; ADP; D-Alanine; D-Cysteine; D-Glutamic acid; D-Glutamine; D-Phenylalanine; D-Serine; Glycine; Hydrogen ion; L-Alanine; L-Arginine; L-Asparagine; L-Aspartic acid; L-Cysteine; L-Glutamate; L-Glutamine; L-Histidine; L-Isoleucine; L-Leucine; L-Lysine; L-Methionine; L-Phenylalanine; L-Proline; L-Serine; L-Threonine; L-Tryptophan; L-Tyrosine; L-Valine; Phosphate; Selenocysteine; Water

## Gene Ontology
Function: adenyl nucleotide binding; adenyl ribonucleotide binding; ATP binding; ATPase activity; binding; catalytic activity; hydrolase activity; hydrolase activity, acting on acid anhydrides; hydrolase activity, acting on acid anhydrides, in phosphorus-containing anhydrides; nucleoside binding; nucleoside-triphosphatase activity; nucleotide binding; purine nucleoside binding; pyrophosphatase activity